NOP58: innate immunity interactions
Curated in InnateDB. Organism: Homo sapiens.

BMI1 interacts with NOP58 (physical association). coimmunoprecipitation, epithelial cell, prostate gland, PMID 24457600; affinity chromatography technology, PMID 24457600
EED interacts with NOP58 (physical association). anti bait coimmunoprecipitation, epithelial cell, prostate gland, PMID 24457600; affinity chromatography technology, PMID 24457600
RNF2 interacts with NOP58 (physical association). anti bait coimmunoprecipitation, epithelial cell, prostate gland, PMID 24457600; affinity chromatography technology, PMID 24457600
SUZ12 interacts with NOP58 (physical association). anti bait coimmunoprecipitation, epithelial cell, prostate gland, PMID 24457600; affinity chromatography technology, PMID 24457600